One lipid class (a kind of Ganglioside), from SwissLipids.
SMILES: O[C@H]1[C@H]([C@H](O[C@H]([C@@H]1O)O[C@@H]2[C@H](O[C@@H](OC[C@@H]([C@@H](*)O)NC(=O)*)[C@@H]([C@H]2O)O)CO)CO)O[C@H]3[C@@H]([C@H]([C@@H](O)[C@H](O3)CO)O)NC(C)=O

The entry described above is Ganglioside GA2.